POLD3: innate immunity interactions
Curated in InnateDB. Organism: Homo sapiens.

APP physically associates with POLD3 (physical association). protein array, PMID 21832049